A KEGG ortholog group

Pathways:
- Photosynthesis (map00195)
- Metabolic pathways (map01100)

Functional classification:
- KEGG Orthology (KO) > Brite Hierarchies > Protein families: metabolism > Photosynthesis proteins
- Photosynthesis proteins > Photosystem and electron transport system > Photosystem II (P680 chlorophyll a) [OT] > Other common subunits

Name of this ortholog: photosystem II PsbI protein
KEGG ortholog K02710
Symbol: psbI

Genes in model organisms:
- Arabidopsis thaliana (thale cress): psbI
- Oryza sativa japonica (Japanese rice): psbI
- Synechocystis sp. PCC 6803: psbI

References:
- Ikeuchi M et al. Directed inactivation of the psbI gene does not affect photosystem II in the cyanobacterium Synechocystis sp. PCC 6803. Mol Gen Genet 249:622-8 (1995) PMID:8544827
